# ARIH2 (ariadne RBR E3 ubiquitin protein ligase 2)

Organism: Homo sapiens
Source: UbiBrowser, known E3 ligase substrates

E3 family: RING

Substrates (5):
- GFI1 (growth factor independent 1 transcriptional repressor): Because neither proteasome-ubiquitin nor Triad1 ubiquitin ligase activity was required for the inhibition of Gfi1 ubiquitination, these data suggest that Triad1 competes for Gfi1 binding with as yet to be identified E3 ubiquitin ligases that do mark Gfi1 for proteasomal degradation; PMID 17646546
- APOBEC3G (apolipoprotein B mRNA editing enzyme catalytic subunit 3G): PMID 31253590
- ARIH2 (ariadne RBR E3 ubiquitin protein ligase 2): PMID 16118314
- NFKBIB (NFKB inhibitor beta): PMID 23179078
- NLRP3 (NLR family pyrin domain containing 3): We further showed that ARIH2 ubiquitinates NLRP3 with K48- and K63-linked ubiquitin, and negatively regulates NLRP3 inflammasome activation.; PMID 29021376
